MNXR154723: Transport of ArgGluGlu, Extracellular

Reaction: PMF [side 1] + Arginyl-Glutamyl-Glutamate [side 1] = PMF [side 2] + Arginyl-Glutamyl-Glutamate [side 2]
Mass and charge balanced. Transport between compartments.
Compounds:
- PMF (MNXM01; mnx:PMF), H, charge 1, SMILES [H+]
- Arginyl-Glutamyl-Glutamate (MNXM744625; biggM:arggluglu), C16H27N6O8, charge -1, SMILES NC(=[NH2+])NCCC[C@@H](N)C(=O)N[C@@H](CCC(=O)[O-])C(=O)N[C@H](CCC(=O)[O-])C(=O)O

The same reaction in each source database:
- BiGG ARGGLUGLUt (Transport of ArgGluGlu, Extracellular): H+ [cytosol] + Arginyl-Glutamyl-Glutamate [cytosol] = H+ [extracellular] + Arginyl-Glutamyl-Glutamate [extracellular]
- VMH ARGGLUGLUt: h [extracellular] + Arginyl-Glutamyl-Glutamate [extracellular] => h [cytosol] + Arginyl-Glutamyl-Glutamate [cytosol]
